SNORD116-9 (Homo sapiens): relations recorded in Comparative Toxicogenomics Database

SNORD116-9 is affected by aflatoxin B1 [PMID 27153756]; benzo[a]pyrene [PMID 27901495].